Organism: Pseudomonas aeruginosa PAO1
Location: Cytoplasmic
General function: metabolic process
Specific function: hydrolase activity

## Gene Ontology
Function: hydrolase activity
Process: metabolic process

Protein: probable hydrolase (PA4344)